Pathway: (R)-pantothenate biosynthesis
Organism: Methylorubrum populi (strain ATCC BAA-705 / NCIMB 13946 / BJ001) (Methylobacterium populi)

Class: Cofactor biosynthesis

Sub-pathway: (R)-pantoate from 3-methyl-2-oxobutanoate
Step 1 of 2: 3-methyl-2-oxobutanoate hydroxymethyltransferase, gene panB (Mpop_1739), UniProt B1ZHG6, EC 2.1.2.11
  (6R)-5,10-methylene-5,6,7,8-tetrahydrofolate + 3-methyl-2-oxobutanoate + H2O = 2-dehydropantoate + (6S)-5,6,7,8-tetrahydrofolate [RHEA:11824]
  Cofactors: Mg(2+)
  Location: Cytoplasm
  Evidence for the pathway: by sequence model
